Pathway figure: Vitamin D and the macrophage antimicrobial response to TB
Paper: Shedding light on the vitamin D–tuberculosis–HIV connection. Susan Realegeno, et al. Proc Natl Acad Sci U S A. 2011 Nov 22;108(47):18861-18862. PMC3223477, F1
Automatic matches of the figure's words to Homo sapiens gene names (unchecked): TLR1, TLR7, TLR4, TLR6, IFNG, TLR10, TLR9, PPIA, TLR5, TLR3, TLR2, TLR8

Caption: Vitamin D and the macrophage antimicrobial response to TB. In the presence of sufficient levels of 25D, activation by TLRs or IFN-γ up-regulates CYP27b1, resulting in conversion to 1,25D followed by induction of antimicrobial peptides that kill M. tuberculosis. This antimicrobial pathway is blocked when levels of 25D are deficient, but can be restored in vitro by 25D supplementation. In HIV-infected individuals that are vitamin D-deficient, the lack of IFN-γ production provides an additional immune deficiency.
